Quinone Secondary Metabolite Biosynthesis (MetaCyc pathway class)

ModelSEED biochemistry holds 48 reactions in this class.

Broader classes: Phenylpropanoid Derivative Biosynthesis; Secondary Metabolite Biosynthesis

Pathways whose reactions all fall in this class (12):
- 4-hydroxyphenylpyruvate biosynthesis (1 reactions)
- alizarin biosynthesis (2 reactions)
- asterrate biosynthesis (3 reactions)
- atromentin biosynthesis (2 reactions)
- chrysophanol biosynthesis (1 reactions)
- geodin biosynthesis (5 reactions)
- hypericin biosynthesis (5 reactions)
- juglone biosynthesis (4 reactions)
- lawsone biosynthesis (1 reactions)
- shikonin biosynthesis (6 reactions)
- sorgoleone biosynthesis (12 reactions)
- terrequinone A biosynthesis (7 reactions)